A compound

[Properties]
* Formula: C19H22N2O
* Exact mass: 294.1732
* Mol weight: 294.39

[Reactions]
* this compound <=> Cinchoninone (R08491)
* 3-alpha(S)-Strictosidine <=> this compound (R08496)
* this compound <=> Quinidinone (R08497)
* this compound <=> Cinchonamine (R08498)
* this compound <=> Cinchonidinone (R08564)

[Pathways]
* Biosynthesis of various alkaloids (map00996)
* Biosynthesis of alkaloids derived from shikimate pathway (map01063)

The compound described above: Corynantheal
KEGG compound C16735

[Cross-references]
* PubChem: 96023259
* NIKKAJI: J431.722J
